tetrapyrrole biosynthesis II

Organism: Mus musculus
Source: MouseCyc (gene list; steps from MetaCyc)

Identifier: PWY-5189
Pathway class: Tetrapyrrole Biosynthesis
Part of: superpathway of bacteriochlorophyll a biosynthesis; superpathway of heme b biosynthesis from glycine
Expected taxonomic range: Streptomyces; Euglenozoa; Alveolata; Pseudomonadota; Metazoa; Fungi
References: PMID 10491185, 18314007, 16816183, 15144063, 7592416

Summary (from the reference record of this pathway):
Tetrapyrrole compounds include four rings of the pyrrole type, generally linked together by single-atom bridges between the α positions of the five-membered pyrrole rings. Tetrapyrroles usually function as a metal-binding cofactor in many important enzymes, proteins and pigments, such as heme, chlorophyll, cobalamine (vitamin B12), siroheme, and cofator F430.

The tetrapyrrole biosynthetic pathway shown here beginning with glycine and succinyl-CoA (a TCA cycle intermediate) is found in animals, fungi, apicomplexan protozoa (such as the malaria parasite Plasmodium falciparum [PMID 15144063]), and members of the α-proteobacteria. In other bacteria (including Escherichia coli) and archaea, tetrapyrrole biosynthesis begins with glutamate instead of glycine (see tetrapyrrole biosynthesis I (from glutamate)). Plants, who biosynthesize tetrapyrrole for use as heme and chlorophyll, also synthesize it from glutamate. Interestingly, the chloroplast-containing protozoan Euglena gracilis possesses both pathways.

Regardless whether the starting point is glycine or glutamate, both pathways converge at the intermediate 5-aminolevulinate and proceed through the important intermediate uroporphyrinogen-III, which is a major branch point that leads to biosynthesis of different tetrapyrrole compounds, such as the corrinoid cobalamine (vitamin B12) (see MetaCyc pathways adenosylcobalamin biosynthesis II (late cobalt incorporation) and adenosylcobalamin biosynthesis I (early cobalt insertion)), the methanogenic coenzyme F430 (see factor 430 biosynthesis), siroheme (see siroheme biosynthesis), and heme D.

This pathway has been studied in the photosynthetic purple nonsulfur α-proteobacterium Rhodobacter sphaeroides, which posesses two chromosomes and five additional replicons. In this organism there are two genes encoding 5-aminolevulinate synthase, hemA and hemT, that are present on chromosomes 1 and 2, respectively. Biosynthesis of the tetrapyrrole cofactors heme, bacteriochlorophyll a, siroheme and cob(I)alamin in this organism is highly regulated and is dependent upon expression of these two isozymes (in [PMID 7592416, 10491185]).

Steps:
1. H+ + glycine + succinyl-CoA => CO2 + coenzyme A + 5-aminolevulinate (EC 2.3.1.37; 5-AMINOLEVULINIC-ACID-SYNTHASE-RXN)
2. 2 5-aminolevulinate => H+ + 2 H2O + porphobilinogen (EC 4.2.1.24; PORPHOBILSYNTH-RXN)
3. 4 porphobilinogen + H2O => preuroporphyrinogen + 4 ammonium (EC 2.5.1.61; OHMETHYLBILANESYN-RXN)
4. preuroporphyrinogen => uroporphyrinogen-III + H2O (EC 4.2.1.75; UROGENIIISYN-RXN)

Genes (5): Alas1, Alas2, Alad, Hmbs, Uros
